Ankrah2021 - Genome scale metabolic model of Drosophila gut microbe Lactobacillus brevis (BioModels MODEL2002040005): Pyrimidine metabolism
Organism: Levilactobacillus brevis
20 reactions and 19 genes.

reaction | equation | compartment | EC | gene rule | PMID
CYTDK3 | Cytidine + ITP → CMP + H+ + IDP | cytoplasm | 2.7.1.49 | LbDm2_0371 | -
Cytidine deaminase | Cytidine + H2O + H+ → Ammonium + Uridine | cytoplasm | 3.5.4.5 | LbDm2_1048 or LbDm2_0344 | -
Pyrimidine-nucleoside phosphorylase (uracil) | Phosphate + Uridine ⇌ alpha-D-Ribose 1-phosphate + Uracil | cytoplasm | 2.4.2.3, 2.4.2.2 | LbDm2_0852 | -
Uracil phosphoribosyltransferase | 5-Phospho-alpha-D-ribose 1-diphosphate + Uracil → Diphosphate + UMP | cytoplasm | 2.4.2.9 | LbDm2_0639 or LbDm2_0195 or LbDm2_0195 | -
YUMP synthetase | alpha-D-Ribose 5-phosphate + Uracil → H2O + Pseudouridine 5 phosphate | cytoplasm | 4.2.1.70 | LbDm2_0111 or LbDm2_0049 or LbDm2_2614 or LbDm2_0196 or LbDm2_2147 or LbDm2_2691 or LbDm2_0111 or LbDm2_2758 | -
PYRNS1 | H2O + Uridine → D-Ribose + Uracil | cytoplasm | 3.2.2.8 | LbDm2_1622 | -
Uridine kinase  ATPUridine | ATP + Uridine → ADP + H+ + UMP | cytoplasm | 2.7.1.48 | LbDm2_0371 | -
Uridine kinase (GTP:Uridine) | GTP + Uridine → GDP + H+ + UMP | cytoplasm | 2.7.1.48 | LbDm2_0371 | -
Uridine kinase (ITP:Uridine) | ITP + Uridine → H+ + IDP + UMP | cytoplasm | 2.7.1.48 | LbDm2_0371 | -
Deoxycytidine deaminase | Deoxycytidine + H2O + H+ → Deoxyuridine + Ammonium | cytoplasm | 3.5.4.14, 3.5.4.5 | LbDm2_1048 or LbDm2_0344 | -
Deoxyuridine kinase (ATP:Deoxyuridine) | ATP + Deoxyuridine → ADP + dUMP + H+ | cytoplasm | 2.7.1.21 | LbDm2_0634 | -
URIDK2 | ATP + dUMP → ADP + dUDP | cytoplasm | 2.7.4.22 | LbDm2_0034 | -
Cytosine deaminase | Cytosine + H2O + H+ → Ammonium + Uracil | cytoplasm | 3.5.4.1 | LbDm2_1487 or LbDm2_0495 | -
ATP:cytidine 5'-phosphotransferase | ATP + Cytidine → ADP + CMP + H+ | cytoplasm | 2.7.1.48 | LbDm2_0371 | -
Cytidine kinase (GTP) | Cytidine + GTP → CMP + GDP + H+ | cytoplasm | 2.7.1.48 | LbDm2_0371 | -
5-Methylcytosine aminohydrolase | 5-Methylcytosine + H2O + H+ → Ammonium + Thymine | cytoplasm | 3.5.4.1 | LbDm2_1487 | -
Thymidine phosphorylase | Phosphate + Thymidine ⇌ 2-Deoxy-D-ribose 1-phosphate + Thymine | cytoplasm | 2.4.2.2, 2.4.2.4 | LbDm2_0852 | -
Ribonucleoside triphosphate reductase  UTP | Reduced thioredoxin + UTP → dUTP + H2O + Oxidized thioredoxin | cytoplasm | 1.17.4.2 | LbDm2_1452 | -
Thymidine kinase (ATP:thymidine) | ATP + Thymidine → ADP + dTMP + H+ | cytoplasm | 2.7.1.21 | LbDm2_0634 | -
Thymidine kinase GTPThymidine | GTP + Thymidine → dTMP + GDP + H+ | cytoplasm | 2.7.1.21 | LbDm2_0634 | -

Genes: LbDm2_0639, LbDm2_0195, LbDm2_0371, LbDm2_0111, LbDm2_0049, LbDm2_2614, LbDm2_0196, LbDm2_2147, LbDm2_2691, LbDm2_2758, LbDm2_1048, LbDm2_0344, LbDm2_1487, LbDm2_0495, LbDm2_0634, LbDm2_0852, LbDm2_1622, LbDm2_1452, LbDm2_0034